Streptozocin (part 2 of 25)
Rattus norvegicus, Comparative Toxicogenomics Database, MeSH D013311

- Curcumin inhibits the reaction [Streptozocin results in decreased phosphorylation of AKT1 protein] (PMID 25541178)
- dapagliflozin inhibits the reaction [[Dietary Fats co-treated with Streptozocin] results in decreased phosphorylation of AKT1 protein] (PMID 34391751)
- [Dietary Fats co-treated with Streptozocin] results in decreased phosphorylation of AKT1 protein (PMID 34391751)
- [Dietary Fats co-treated with Streptozocin] results in increased phosphorylation of AKT1 protein (PMID 36169646)
- eupafolin inhibits the reaction [[Streptozocin co-treated with Niacinamide] results in decreased phosphorylation of AKT1 protein] (PMID 37566541)
- Glyburide inhibits the reaction [Streptozocin results in decreased expression of AKT1 protein] (PMID 26286522, 33724628)
- Metformin inhibits the reaction [[Streptozocin co-treated with Coconut Oil co-treated with Cholesterol] results in decreased phosphorylation of AKT1 protein] (PMID 31877369)
- Metformin inhibits the reaction [Streptozocin results in increased expression of AKT1 mRNA] (PMID 35414346)
- morin inhibits the reaction [Streptozocin results in increased expression of AKT1 mRNA] (PMID 35414346)
- myrtenal inhibits the reaction [Streptozocin results in decreased expression of AKT1 protein] (PMID 27417257)
- nerolidol inhibits the reaction [[Dietary Fats co-treated with Streptozocin] results in increased phosphorylation of AKT1 protein] (PMID 36169646)
- Phycocyanin inhibits the reaction [Streptozocin results in decreased expression of AKT1 mRNA] (PMID 32805344)
- piperlongumine inhibits the reaction [Streptozocin results in decreased expression of AKT1 protein] (PMID 33724628)
- Plant Extracts inhibits the reaction [[Streptozocin co-treated with Coconut Oil co-treated with Cholesterol] results in decreased phosphorylation of AKT1 protein] (PMID 31877369)
- Propofol promotes the reaction [Streptozocin results in decreased phosphorylation of AKT1 protein] (PMID 24810525)
- Quercetin inhibits the reaction [[Streptozocin co-treated with Niacinamide] results in decreased phosphorylation of AKT1 protein] (PMID 37566541)
- [Resveratrol co-treated with Streptozocin] results in decreased phosphorylation of AKT1 protein (PMID 26071184)
- Resveratrol inhibits the reaction [Streptozocin results in decreased expression of AKT1 mRNA] (PMID 26071184)
- Rivastigmine inhibits the reaction [Streptozocin results in decreased expression of AKT1 mRNA] (PMID 32805344)
- [Streptozocin co-treated with Coconut Oil co-treated with Cholesterol] results in decreased phosphorylation of AKT1 protein (PMID 31877369)
- [Streptozocin co-treated with Niacinamide] results in decreased phosphorylation of AKT1 protein (PMID 37566541)
- Streptozocin results in decreased expression of and results in decreased phosphorylation of AKT1 protein (PMID 35442559, 38706688)
- STUB1 inhibits the reaction [Streptozocin results in decreased expression of AKT1 protein] (PMID 35442559)
- tin mesoporphyrin inhibits the reaction [[cobaltiprotoporphyrin co-treated with Streptozocin] results in increased phosphorylation of AKT1 protein] (PMID 16595661)
- Tribulus extract inhibits the reaction [Streptozocin results in decreased phosphorylation of AKT1 protein] (PMID 36627075)
- Wortmannin inhibits the reaction [Phycocyanin inhibits the reaction [Streptozocin results in decreased expression of AKT1 mRNA]] (PMID 32805344)
- Butyric Acid inhibits the reaction [[Dietary Fats co-treated with Streptozocin] results in decreased phosphorylation of AKT2 protein] (PMID 27270450)
- [Dietary Fats co-treated with Streptozocin] results in decreased phosphorylation of AKT2 protein (PMID 27270450)
- Metformin inhibits the reaction [[Dietary Fats co-treated with Streptozocin] results in decreased phosphorylation of AKT2 protein] (PMID 27270450)
- vanadyl sulfate inhibits the reaction [Streptozocin results in decreased expression of ALAS1 mRNA] (PMID 16684804)
- bisacurone inhibits the reaction [[Dietary Sugars co-treated with Dietary Fats co-treated with Streptozocin] results in increased expression of ALB protein] (PMID 36510688)
- [bisphenol A co-treated with Streptozocin] results in decreased expression of ALB protein (PMID 35187753)
- Curcumin inhibits the reaction [Streptozocin results in decreased expression of ALB protein] (PMID 18204486)
- [Dietary Sugars co-treated with Dietary Fats co-treated with Streptozocin] results in increased expression of ALB protein (PMID 36510688)
- diphenyldiselenide inhibits the reaction [Streptozocin results in increased expression of ALB protein] (PMID 33639173)
- Eugenol inhibits the reaction [Streptozocin results in decreased expression of ALB protein] (PMID 38047382)
- Gallic Acid inhibits the reaction [Streptozocin results in decreased expression of ALB protein] (PMID 29331653)
- Gliclazide inhibits the reaction [[Streptozocin co-treated with Cholesterol, Dietary] results in increased secretion of ALB protein] (PMID 14871415)
- Glyburide inhibits the reaction [[Dietary Sugars co-treated with Dietary Fats co-treated with Streptozocin] results in increased expression of ALB protein] (PMID 36510688)
- hesperetin inhibits the reaction [[Streptozocin co-treated with Dietary Fats] results in increased expression of ALB protein] (PMID 34922902)
- LR-90 inhibits the reaction [Streptozocin results in increased expression of ALB protein] (PMID 12845431)
- Metformin inhibits the reaction [Streptozocin results in increased expression of ALB protein] (PMID 33639173)
- myricetin inhibits the reaction [[Streptozocin co-treated with Cadmium] results in increased expression of ALB protein] (PMID 24923654, 25240712)
- Plant Extracts inhibits the reaction [[Streptozocin co-treated with Dietary Fats] results in increased expression of ALB protein] (PMID 34922902)
- procyanidin B2 inhibits the reaction [Streptozocin results in increased expression of ALB protein] (PMID 25199697)
- Quercetin inhibits the reaction [[Streptozocin co-treated with Dietary Fats] results in increased expression of ALB protein] (PMID 34922902)
- [Streptozocin co-treated with Cadmium] results in increased expression of ALB protein (PMID 24923654, 25240712)
- [Streptozocin co-treated with Cholesterol, Dietary] results in increased secretion of ALB protein (PMID 14871415)
- [Streptozocin co-treated with Dietary Fats] results in increased expression of ALB protein (PMID 34922902)
- Ethanol inhibits the reaction [Streptozocin results in decreased expression of ALDH2] (PMID 23500772)
- Trientine inhibits the reaction [Streptozocin results in increased expression of ALDOB protein] (PMID 19634143)
- [Streptozocin co-treated with Dietary Fats] results in decreased expression of ALKBH3 mRNA (PMID 20665664)
- [Streptozocin co-treated with Dietary Fats] results in increased expression of AMIGO1 protein (PMID 32495657)
- baicalin inhibits the reaction [Streptozocin results in decreased expression of ANGPT1 mRNA] (PMID 34414639)
- Enalapril inhibits the reaction [Streptozocin results in increased expression of ANGPT2 mRNA] (PMID 19958114)
- Simvastatin inhibits the reaction [Streptozocin results in increased expression of ANGPT2 protein] (PMID 20821229)
- [Resveratrol co-treated with Streptozocin] results in decreased expression of ANGPTL4 mRNA (PMID 25905778)
- vanadyl sulfate inhibits the reaction [Streptozocin results in increased expression of ANKRD1 mRNA] (PMID 16684804)
- Trientine inhibits the reaction [Streptozocin results in decreased expression of ANPEP protein] (PMID 19634143)
- [Resveratrol co-treated with Streptozocin] results in increased expression of ANXA3 mRNA (PMID 25905778)
- Trientine inhibits the reaction [Streptozocin results in increased expression of ANXA3 protein] (PMID 21136691)
- Trientine inhibits the reaction [Streptozocin results in decreased expression of ANXA5 protein] (PMID 19634143)
- Trientine inhibits the reaction [Streptozocin results in increased expression of ANXA5 protein] (PMID 21136691)
- Trientine inhibits the reaction [Streptozocin results in increased expression of APOA1 protein] (PMID 19634143)
- [Resveratrol co-treated with Streptozocin] results in decreased expression of APOA4 mRNA (PMID 25905778)
- [[Streptozocin co-treated with Carbamazepine] affects the susceptibility to Dietary Fats] which results in decreased expression of APOB mRNA (PMID 35786680)
- vanadyl sulfate inhibits the reaction [Streptozocin results in increased expression of APOE mRNA] (PMID 16684804)
- Memantine inhibits the reaction [Streptozocin results in increased expression of APP protein modified form] (PMID 21290839)
- Trientine inhibits the reaction [Streptozocin results in decreased expression of AQP1 protein] (PMID 19634143)
- vanadyl sulfate inhibits the reaction [Streptozocin results in increased expression of AQP7 mRNA] (PMID 16684804)
- [Resveratrol co-treated with Streptozocin] results in increased expression of ARHGAP9 mRNA (PMID 25905778)
- [Resveratrol co-treated with Streptozocin] results in increased expression of ASNS mRNA (PMID 25905778)
- Resveratrol inhibits the reaction [Streptozocin results in increased expression of ATF2 protein] (PMID 26499206)
- 4-phenylbutyric acid inhibits the reaction [Streptozocin results in increased phosphorylation of ATF4 protein] (PMID 30980806)
- 4-phenylbutyric acid inhibits the reaction [Streptozocin results in increased cleavage of ATF6 protein] (PMID 30980806)
- Chlorogenic Acid inhibits the reaction [[Streptozocin co-treated with Dietary Fats co-treated with Fructose] results in increased expression of ATF6 protein] (PMID 34801538)
- Metformin inhibits the reaction [[Streptozocin co-treated with Dietary Fats co-treated with Fructose] results in increased expression of ATF6 protein] (PMID 34801538)
- [Streptozocin co-treated with Dietary Fats co-treated with Fructose] results in increased expression of ATF6 protein (PMID 34801538)
- [[Dietary Fats co-treated with Carbamazepine] affects the susceptibility to Streptozocin] which results in decreased expression of ATG5 mRNA (PMID 35786680)
- [[Streptozocin co-treated with Carbamazepine] affects the susceptibility to Dietary Fats] which results in decreased expression of ATG5 mRNA (PMID 35786680)
- Triterpenes inhibits the reaction [Streptozocin results in decreased expression of ATP2A2 mRNA] (PMID 19000375)
- Triterpenes inhibits the reaction [Streptozocin results in decreased expression of ATP2A2 protein] (PMID 19000375)
- Trientine inhibits the reaction [Streptozocin results in increased expression of ATP5F1A protein] (PMID 21136691)
- Trientine inhibits the reaction [Streptozocin results in increased expression of ATP5F1B protein] (PMID 21136691)
- Trientine inhibits the reaction [Streptozocin results in increased expression of ATP5MF protein] (PMID 19634143)
- Trientine inhibits the reaction [Streptozocin results in increased expression of ATP5PO protein] (PMID 19634143)
- (3,4-dihydroxyphenylamino)-2-imidazoline inhibits the reaction [Streptozocin results in increased expression of ATP6AP2 mRNA] (PMID 18192338)
- (3,4-dihydroxyphenylamino)-2-imidazoline inhibits the reaction [Streptozocin results in increased expression of ATP6AP2 protein] (PMID 18192338)
- Valsartan inhibits the reaction [Streptozocin results in increased expression of ATP6AP2 mRNA] (PMID 18192338)
- Valsartan inhibits the reaction [Streptozocin results in increased expression of ATP6AP2 protein] (PMID 18192338)
- diphenyldiselenide inhibits the reaction [Streptozocin results in increased activity of B2M protein] (PMID 33639173)
- diphenyldiselenide inhibits the reaction [Streptozocin results in increased expression of B2M protein] (PMID 33639173)
- Metformin inhibits the reaction [Streptozocin results in increased expression of B2M protein] (PMID 33639173)
- [Resveratrol co-treated with Streptozocin] results in increased expression of B3GALNT1 mRNA (PMID 25905778)
- Anthocyanins inhibits the reaction [Streptozocin results in decreased expression of BAD protein modified form] (PMID 28856781)
- Anthocyanins inhibits the reaction [Streptozocin results in increased expression of BAD protein] (PMID 28856781)
- arjunolic acid inhibits the reaction [Streptozocin results in increased expression of BAD protein] (PMID 19682444)
- Streptozocin results in increased phosphorylation of and results in decreased activity of BAD protein (PMID 15976052)
- Anthocyanins inhibits the reaction [Streptozocin results in increased expression of BAK1 protein] (PMID 28856781)
- 2-chloro-5-nitrobenzanilide promotes the reaction [[Streptozocin co-treated with Isoproterenol] affects the expression of BAX protein] (PMID 24954035)
- 3,3',4,5'-tetrahydroxystilbene inhibits the reaction [Streptozocin results in increased expression of BAX protein] (PMID 31323227)
- 4-phenylbutyric acid inhibits the reaction [Streptozocin results in increased expression of BAX protein] (PMID 30980806)
- Angiotensin-Converting Enzyme Inhibitors inhibits the reaction [Streptozocin results in increased expression of BAX protein] (PMID 22429817)
- Ascorbic Acid inhibits the reaction [Streptozocin results in increased expression of BAX protein] (PMID 18758938)
- bisacurone inhibits the reaction [[Dietary Sugars co-treated with Dietary Fats co-treated with Streptozocin] results in increased expression of BAX protein] (PMID 36510688)
- bisphenol A diglycidyl ether inhibits the reaction [Calcitriol inhibits the reaction [Streptozocin results in increased expression of BAX protein]] (PMID 29953732)
- Calcitriol inhibits the reaction [Streptozocin results in increased expression of BAX protein] (PMID 29953732)
- Curcumin inhibits the reaction [Streptozocin affects the expression of BAX protein] (PMID 25541178)
- Curcumin inhibits the reaction [Streptozocin results in increased expression of BAX mRNA] (PMID 23267840)
- Diazoxide inhibits the reaction [Streptozocin results in increased expression of BAX protein] (PMID 20650802)
- [Dietary Sugars co-treated with Dietary Fats co-treated with Streptozocin] results in increased expression of BAX protein (PMID 36510688)
- fasudil inhibits the reaction [Streptozocin results in increased expression of BAX protein] (PMID 22429817)
- ferulic acid inhibits the reaction [Streptozocin results in increased expression of BAX protein] (PMID 31029786)
- Glyburide inhibits the reaction [[Dietary Sugars co-treated with Dietary Fats co-treated with Streptozocin] results in increased expression of BAX protein] (PMID 36510688)
- Glyburide inhibits the reaction [Streptozocin results in increased expression of BAX protein] (PMID 33724628)
- Hesperidin inhibits the reaction [2-chloro-5-nitrobenzanilide promotes the reaction [[Streptozocin co-treated with Isoproterenol] affects the expression of BAX protein]] (PMID 24954035)
- Hesperidin inhibits the reaction [[Streptozocin co-treated with Isoproterenol] affects the expression of BAX protein] (PMID 24954035)
- INS1 protein inhibits the reaction [Streptozocin results in increased expression of BAX mRNA] (PMID 23267840)
- Metformin inhibits the reaction [Streptozocin results in increased expression of BAX mRNA] (PMID 35414346)
- morin inhibits the reaction [Streptozocin results in increased expression of BAX mRNA] (PMID 35414346)
- Organoselenium Compounds inhibits the reaction [Streptozocin results in increased expression of BAX protein] (PMID 25301743)
- Pentoxifylline inhibits the reaction [Streptozocin results in increased expression of BAX protein] (PMID 37431890)
- Phosphocreatine inhibits the reaction [Streptozocin results in increased expression of BAX protein] (PMID 34455488)
- Phycocyanin inhibits the reaction [Streptozocin results in increased expression of BAX protein] (PMID 32805344)
- piperlongumine inhibits the reaction [Streptozocin results in increased expression of BAX protein] (PMID 33724628)
- Resveratrol inhibits the reaction [Streptozocin results in increased expression of BAX] (PMID 25191525)
- Rivastigmine inhibits the reaction [Streptozocin results in increased expression of BAX protein] (PMID 32805344)
- Sildenafil Citrate inhibits the reaction [Streptozocin results in increased expression of BAX mRNA] (PMID 20574430)
- Sildenafil Citrate promotes the reaction [Tadalafil inhibits the reaction [Streptozocin results in increased expression of BAX mRNA]] (PMID 20574430)
- [Streptozocin co-treated with Isoproterenol] affects the expression of BAX protein (PMID 24954035)
- Streptozocin promotes the reaction [[Oxygen deficiency co-treated with Blood Glucose deficiency] results in increased expression of BAX protein] (PMID 30611788)
- Tadalafil inhibits the reaction [Streptozocin results in increased expression of BAX mRNA] (PMID 20574430)
- Tadalafil promotes the reaction [Sildenafil Citrate inhibits the reaction [Streptozocin results in increased expression of BAX mRNA]] (PMID 20574430)
- Testosterone inhibits the reaction [Streptozocin results in increased expression of BAX mRNA] (PMID 20574430)
- Testosterone promotes the reaction [Sildenafil Citrate inhibits the reaction [Streptozocin results in increased expression of BAX mRNA]] (PMID 20574430)
- Testosterone promotes the reaction [Sildenafil Citrate promotes the reaction [Tadalafil inhibits the reaction [Streptozocin results in increased expression of BAX mRNA]]] (PMID 20574430)
- Testosterone promotes the reaction [Tadalafil inhibits the reaction [Streptozocin results in increased expression of BAX mRNA]] (PMID 20574430)
- Testosterone promotes the reaction [Tadalafil promotes the reaction [Sildenafil Citrate inhibits the reaction [Streptozocin results in increased expression of BAX mRNA]]] (PMID 20574430)
- Wortmannin inhibits the reaction [Phycocyanin inhibits the reaction [Streptozocin results in increased expression of BAX protein]] (PMID 32805344)
- Zinc inhibits the reaction [Streptozocin results in increased expression of BAX mRNA] (PMID 31009641)
- Zinc inhibits the reaction [Streptozocin results in increased expression of BAX protein] (PMID 31009641)
- [Resveratrol co-treated with Streptozocin] results in decreased expression of BBOX1 mRNA (PMID 25905778)
- 2-chloro-5-nitrobenzanilide promotes the reaction [[Streptozocin co-treated with Isoproterenol] affects the expression of BCL2 protein] (PMID 24954035)
- 3,3',4,5'-tetrahydroxystilbene inhibits the reaction [Streptozocin results in decreased expression of BCL2 protein] (PMID 31323227)
- Angiotensin-Converting Enzyme Inhibitors inhibits the reaction [Streptozocin results in decreased expression of BCL2 protein] (PMID 22429817)
- Anthocyanins inhibits the reaction [Streptozocin results in decreased expression of BCL2 protein] (PMID 28856781)
- arjunolic acid inhibits the reaction [Streptozocin results in increased expression of BCL2 protein] (PMID 19682444)
- Ascorbic Acid inhibits the reaction [Streptozocin results in decreased expression of BCL2 protein] (PMID 18758938)
- bisacurone inhibits the reaction [[Dietary Sugars co-treated with Dietary Fats co-treated with Streptozocin] results in decreased expression of BCL2 protein] (PMID 36510688)
- bisphenol A diglycidyl ether inhibits the reaction [Calcitriol inhibits the reaction [Streptozocin results in decreased expression of BCL2 protein]] (PMID 29953732)
- Calcitriol inhibits the reaction [Streptozocin results in decreased expression of BCL2 protein] (PMID 29953732)
- Curcumin inhibits the reaction [Streptozocin affects the expression of BCL2 protein] (PMID 25541178)
- dapagliflozin inhibits the reaction [Streptozocin results in decreased expression of BCL2 mRNA] (PMID 37352119)
- Diazoxide inhibits the reaction [Streptozocin results in decreased expression of BCL2 protein] (PMID 20650802)
- [Dietary Sugars co-treated with Dietary Fats co-treated with Streptozocin] results in decreased expression of BCL2 protein (PMID 36510688)
- Drugs, Chinese Herbal inhibits the reaction [Streptozocin results in decreased expression of BCL2 mRNA] (PMID 15587404)
- Drugs, Chinese Herbal inhibits the reaction [Streptozocin results in decreased expression of BCL2 protein] (PMID 15587404)
- fasudil inhibits the reaction [Streptozocin results in decreased expression of BCL2 protein] (PMID 22429817)
- Glyburide inhibits the reaction [[Dietary Sugars co-treated with Dietary Fats co-treated with Streptozocin] results in decreased expression of BCL2 protein] (PMID 36510688)
- Glyburide inhibits the reaction [Streptozocin results in decreased expression of BCL2 protein] (PMID 33724628)
- Hesperidin inhibits the reaction [2-chloro-5-nitrobenzanilide promotes the reaction [[Streptozocin co-treated with Isoproterenol] affects the expression of BCL2 protein]] (PMID 24954035)
- Hesperidin inhibits the reaction [[Streptozocin co-treated with Isoproterenol] affects the expression of BCL2 protein] (PMID 24954035)
- IGF2R protein modified form promotes the reaction [Streptozocin results in decreased expression of BCL2 protein] (PMID 36462176)
- Metformin inhibits the reaction [Streptozocin results in increased expression of BCL2 mRNA] (PMID 35414346)
- morin inhibits the reaction [Streptozocin results in increased expression of BCL2 mRNA] (PMID 35414346)
- Organoselenium Compounds inhibits the reaction [Streptozocin results in decreased expression of BCL2 protein] (PMID 25301743)
- Pentoxifylline inhibits the reaction [Streptozocin results in increased expression of BCL2 protein] (PMID 37431890)
- Phosphocreatine inhibits the reaction [Streptozocin results in decreased expression of BCL2 protein] (PMID 34455488)
- Phycocyanin inhibits the reaction [Streptozocin results in decreased expression of BCL2 protein] (PMID 32805344)
- piperlongumine inhibits the reaction [Streptozocin results in decreased expression of BCL2 protein] (PMID 33724628)
- Propofol inhibits the reaction [Streptozocin results in decreased expression of BCL2 protein] (PMID 24810525)
- Rivastigmine inhibits the reaction [Streptozocin results in decreased expression of BCL2 protein] (PMID 32805344)
- [Rolipram co-treated with Pentoxifylline] inhibits the reaction [Streptozocin results in increased expression of BCL2 protein] (PMID 37431890)
- Sildenafil Citrate inhibits the reaction [Streptozocin results in decreased expression of BCL2 mRNA] (PMID 20574430)
- Sildenafil Citrate promotes the reaction [Tadalafil inhibits the reaction [Streptozocin results in decreased expression of BCL2 mRNA]] (PMID 20574430)
- [Streptozocin co-treated with Arsenic] results in decreased expression of BCL2 mRNA (PMID 32246071)
- [Streptozocin co-treated with Cadmium] results in decreased expression of BCL2 mRNA (PMID 32246071)
- [Streptozocin co-treated with Isoproterenol] affects the expression of BCL2 protein (PMID 24954035)
- [Streptozocin co-treated with Lead co-treated with Manganese co-treated with Cadmium co-treated with Arsenic] results in decreased expression of BCL2 mRNA (PMID 32246071)
- [Streptozocin co-treated with Lead] results in decreased expression of BCL2 mRNA (PMID 32246071)
- [Streptozocin co-treated with Manganese] results in decreased expression of BCL2 mRNA (PMID 32246071)
- Streptozocin promotes the reaction [IGF2R protein modified form results in decreased expression of BCL2 protein modified form] (PMID 36462176)
- Streptozocin promotes the reaction [[Oxygen deficiency co-treated with Blood Glucose deficiency] results in decreased expression of BCL2 protein] (PMID 30611788)
- Tadalafil inhibits the reaction [Streptozocin results in decreased expression of BCL2 mRNA] (PMID 20574430)
- Tadalafil promotes the reaction [Sildenafil Citrate inhibits the reaction [Streptozocin results in decreased expression of BCL2 mRNA]] (PMID 20574430)
- Testosterone inhibits the reaction [Streptozocin results in decreased expression of BCL2 mRNA] (PMID 20574430)
- Testosterone promotes the reaction [Sildenafil Citrate inhibits the reaction [Streptozocin results in decreased expression of BCL2 mRNA]] (PMID 20574430)
- Testosterone promotes the reaction [Sildenafil Citrate promotes the reaction [Tadalafil inhibits the reaction [Streptozocin results in decreased expression of BCL2 mRNA]]] (PMID 20574430)
- Testosterone promotes the reaction [Tadalafil inhibits the reaction [Streptozocin results in decreased expression of BCL2 mRNA]] (PMID 20574430)
- Testosterone promotes the reaction [Tadalafil promotes the reaction [Sildenafil Citrate inhibits the reaction [Streptozocin results in decreased expression of BCL2 mRNA]]] (PMID 20574430)
- Zinc inhibits the reaction [Streptozocin results in decreased expression of BCL2 mRNA] (PMID 31009641)
- Zinc inhibits the reaction [Streptozocin results in decreased expression of BCL2 protein] (PMID 31009641)
- [Resveratrol co-treated with Streptozocin] results in increased expression of BCL2A1 mRNA (PMID 25905778)
- Anthocyanins inhibits the reaction [Streptozocin results in decreased expression of BCL2L1 protein] (PMID 28856781)
- arjunolic acid inhibits the reaction [Streptozocin results in increased expression of BCL2L1 protein] (PMID 19682444)
- Ascorbic Acid inhibits the reaction [Streptozocin results in decreased expression of BCL2L1 protein] (PMID 18758938)
- cobaltiprotoporphyrin inhibits the reaction [Streptozocin results in decreased expression of BCL2L1 protein] (PMID 16595661)
- Metformin inhibits the reaction [Streptozocin results in increased expression of BCL2L1 mRNA] (PMID 35414346)
- morin inhibits the reaction [Streptozocin results in increased expression of BCL2L1 mRNA] (PMID 35414346)
- tin mesoporphyrin inhibits the reaction [cobaltiprotoporphyrin inhibits the reaction [Streptozocin results in decreased expression of BCL2L1 protein]] (PMID 16595661)
- [Resveratrol co-treated with Streptozocin] results in increased expression of BCL3 mRNA (PMID 25905778)
- [Resveratrol co-treated with Streptozocin] results in decreased expression of BDH1 mRNA (PMID 25905778)
- [HOE 140, desArg(10)- binds to and results in decreased activity of BDKRB1 protein] which results in decreased susceptibility to Streptozocin (PMID 17989505)
- [icatibant binds to and results in decreased activity of BDKRB2 protein] which results in decreased susceptibility to Streptozocin (PMID 17989505)
- Metformin inhibits the reaction [Streptozocin results in increased expression of BDNF mRNA] (PMID 35414346)
- morin inhibits the reaction [Streptozocin results in increased expression of BDNF mRNA] (PMID 35414346)
- Phycocyanin inhibits the reaction [Streptozocin results in decreased expression of BDNF protein] (PMID 32805344)
- Rivastigmine inhibits the reaction [Streptozocin results in decreased expression of BDNF protein] (PMID 32805344)
- Vitamin B 12 inhibits the reaction [Streptozocin results in decreased expression of BDNF protein] (PMID 38049026)
- Wortmannin inhibits the reaction [Phycocyanin inhibits the reaction [Streptozocin results in decreased expression of BDNF protein]] (PMID 32805344)
- dapagliflozin affects the reaction [Streptozocin results in decreased expression of BECN1 mRNA] (PMID 37352119)
- [[Streptozocin co-treated with Carbamazepine] affects the susceptibility to Dietary Fats] which results in decreased expression of BECN1 mRNA (PMID 35786680)
- [Dietary Fats co-treated with Streptozocin] results in decreased expression of BGLAP protein modified form (PMID 27488359)
- Warfarin inhibits the reaction [[Dietary Fats co-treated with Streptozocin] results in decreased expression of BGLAP protein modified form] (PMID 27488359)
- esculetin inhibits the reaction [Streptozocin results in decreased expression of BMP6 mRNA] (PMID 21450970)
- [Resveratrol co-treated with Streptozocin] results in increased expression of C1QA mRNA (PMID 25905778)
- [Resveratrol co-treated with Streptozocin] results in increased expression of C1QB mRNA (PMID 25905778)
- vanadyl sulfate inhibits the reaction [Streptozocin results in increased expression of C1QB mRNA] (PMID 16684804)
- [Resveratrol co-treated with Streptozocin] results in increased expression of C1QC mRNA (PMID 25905778)
- vanadyl sulfate inhibits the reaction [Streptozocin results in increased expression of C4B mRNA] (PMID 16684804)
- Botulinum Toxins, Type A inhibits the reaction [Streptozocin results in decreased expression of CALCA protein] (PMID 30583000)
- capsazepine inhibits the reaction [Streptozocin results in decreased expression of CALCA protein] (PMID 30583000)
- RN 1734 inhibits the reaction [Streptozocin results in decreased expression of CALCA protein] (PMID 30583000)
- U 0126 inhibits the reaction [Streptozocin results in decreased expression of CALCA protein] (PMID 30583000)
- Trientine inhibits the reaction [Streptozocin results in decreased expression of CALM3 protein] (PMID 19634143)
- Trientine inhibits the reaction [Streptozocin results in decreased expression of CALR protein] (PMID 19634143)
- Ibuprofen inhibits the reaction [Streptozocin results in decreased expression of CAMK2A mRNA] (PMID 24333387)
- Ibuprofen inhibits the reaction [Streptozocin results in decreased expression of CAMK2A protein] (PMID 24333387)
- Memantine inhibits the reaction [Streptozocin results in decreased expression of CAMK2A mRNA] (PMID 24333387)
- Memantine inhibits the reaction [Streptozocin results in decreased expression of CAMK2A protein] (PMID 24333387)
- Chlorogenic Acid inhibits the reaction [[Streptozocin co-treated with Dietary Fats co-treated with Fructose] results in increased expression of CANX protein] (PMID 34801538)
- Metformin inhibits the reaction [[Streptozocin co-treated with Dietary Fats co-treated with Fructose] results in increased expression of CANX protein] (PMID 34801538)
- [Streptozocin co-treated with Dietary Fats co-treated with Fructose] results in increased expression of CANX protein (PMID 34801538)
- [Resveratrol co-treated with Streptozocin] results in increased expression of CAPG mRNA (PMID 25905778)
